Biosynthetic pathway of anthocyanin
Pigment Biosynthesis and Molecular Genetics of Fruit Color in Pepper. Linlin Wang, et al. Plants (Basel). 2023 Jun;12(11). PMC10255413, F3

Biosynthetic pathway of anthocyanin. Key enzymes in anthocyanin biosynthetic pathway. PAL: Phenylalanine ammonia-lyase; C4H: Cinnamate 4-hydroxy-lase; 4CL: 4-counmaric CoA ligase; CHS: Chalcone synthase; CHI: Chalcone isomeras; F3H: Flavanone-3-hydroxylase; F3′H: Flavanone-3′-hydroxylase; F3′5′H: Flavanone-3′,5′-hydroxylase; DFR: Dihydroflavonol-4-reductase; ANS: Anthocyanidin synthase; UFGT: Flavonoid 3-O-glucosyltransferase; 5GT: Flavonoid 5-O-glucosyltrasferase; 7GT: Flavonoid 7-O-glucosyltransferase; MT: Methyltransferase; RT: Rhamnosyltransferase; AT: Acyltransferase; GST: Glutathione S-transferase

Automatic matches of the figure's words to Homo sapiens gene names (unchecked): PAM, LRIT1, SHCBP1, LYST, SLCO6A1, GSTK1, GSTA1, GSTA2, GSTA3, GSTA4, GSTA5, GSTM1, GSTM2, GSTM3, GSTM4, GSTM5, GSTO1, GSTO2, GSTP1, GSTT1, GSTT2, GSTZ1, GSTT2B
